Curated chemical-gene interactions, Comparative Toxicogenomics Database (part 13 of 16)
Organism: Mus musculus

- [the compound co-treated with 2,5,2',5'-tetrachlorobiphenyl co-treated with 2,4,5,2',5'-pentachlorobiphenyl co-treated with 2,2',3',4,4',5-hexachlorobiphenyl co-treated with 2,4,5,2',4',5'-hexachlorobiphenyl co-treated with PCB 180] results in increased expression of RNF43 mRNA (PMID 25510870)
- [the compound co-treated with 2,5,2',5'-tetrachlorobiphenyl co-treated with 2,4,5,2',5'-pentachlorobiphenyl co-treated with 2,2',3',4,4',5-hexachlorobiphenyl co-treated with 2,4,5,2',4',5'-hexachlorobiphenyl co-treated with PCB 180] results in decreased expression of RNU1B6 mRNA (PMID 25510870)
- [the compound co-treated with 2,5,2',5'-tetrachlorobiphenyl co-treated with 2,4,5,2',5'-pentachlorobiphenyl co-treated with 2,2',3',4,4',5-hexachlorobiphenyl co-treated with 2,4,5,2',4',5'-hexachlorobiphenyl co-treated with PCB 180] results in increased expression of ROBO2 mRNA (PMID 25510870)
- [the compound co-treated with 2,5,2',5'-tetrachlorobiphenyl co-treated with 2,4,5,2',5'-pentachlorobiphenyl co-treated with 2,2',3',4,4',5-hexachlorobiphenyl co-treated with 2,4,5,2',4',5'-hexachlorobiphenyl co-treated with PCB 180] results in increased expression of ROBO4 mRNA (PMID 25510870)
- [the compound co-treated with 2,5,2',5'-tetrachlorobiphenyl co-treated with 2,4,5,2',5'-pentachlorobiphenyl co-treated with 2,2',3',4,4',5-hexachlorobiphenyl co-treated with 2,4,5,2',4',5'-hexachlorobiphenyl co-treated with PCB 180] results in decreased expression of RORA mRNA (PMID 25510870)
- [the compound co-treated with 2,5,2',5'-tetrachlorobiphenyl co-treated with 2,4,5,2',5'-pentachlorobiphenyl co-treated with 2,2',3',4,4',5-hexachlorobiphenyl co-treated with 2,4,5,2',4',5'-hexachlorobiphenyl co-treated with PCB 180] results in decreased expression of RP1L1 mRNA (PMID 25510870)
- [the compound co-treated with 2,5,2',5'-tetrachlorobiphenyl co-treated with 2,4,5,2',5'-pentachlorobiphenyl co-treated with 2,2',3',4,4',5-hexachlorobiphenyl co-treated with 2,4,5,2',4',5'-hexachlorobiphenyl co-treated with PCB 180] results in increased expression of RPGRIP1 mRNA (PMID 25510870)
- [the compound co-treated with 2,5,2',5'-tetrachlorobiphenyl co-treated with 2,4,5,2',5'-pentachlorobiphenyl co-treated with 2,2',3',4,4',5-hexachlorobiphenyl co-treated with 2,4,5,2',4',5'-hexachlorobiphenyl co-treated with PCB 180] results in decreased expression of RPL37A mRNA (PMID 25510870)
- [the compound co-treated with 2,5,2',5'-tetrachlorobiphenyl co-treated with 2,4,5,2',5'-pentachlorobiphenyl co-treated with 2,2',3',4,4',5-hexachlorobiphenyl co-treated with 2,4,5,2',4',5'-hexachlorobiphenyl co-treated with PCB 180] results in decreased expression of RPL41 mRNA (PMID 25510870)
- [the compound co-treated with 2,5,2',5'-tetrachlorobiphenyl co-treated with 2,4,5,2',5'-pentachlorobiphenyl co-treated with 2,2',3',4,4',5-hexachlorobiphenyl co-treated with 2,4,5,2',4',5'-hexachlorobiphenyl co-treated with PCB 180] results in decreased expression of RPLP1 mRNA (PMID 25510870)
- [the compound co-treated with 2,5,2',5'-tetrachlorobiphenyl co-treated with 2,4,5,2',5'-pentachlorobiphenyl co-treated with 2,2',3',4,4',5-hexachlorobiphenyl co-treated with 2,4,5,2',4',5'-hexachlorobiphenyl co-treated with PCB 180] results in decreased expression of RPRD1B mRNA (PMID 25510870)
- [the compound co-treated with 2,5,2',5'-tetrachlorobiphenyl co-treated with 2,4,5,2',5'-pentachlorobiphenyl co-treated with 2,2',3',4,4',5-hexachlorobiphenyl co-treated with 2,4,5,2',4',5'-hexachlorobiphenyl co-treated with PCB 180] results in decreased expression of RPS16 mRNA (PMID 25510870)
- [the compound co-treated with 2,5,2',5'-tetrachlorobiphenyl co-treated with 2,4,5,2',5'-pentachlorobiphenyl co-treated with 2,2',3',4,4',5-hexachlorobiphenyl co-treated with 2,4,5,2',4',5'-hexachlorobiphenyl co-treated with PCB 180] results in increased expression of RPS6KA3 mRNA (PMID 25510870)
- [the compound co-treated with 2,5,2',5'-tetrachlorobiphenyl co-treated with 2,4,5,2',5'-pentachlorobiphenyl co-treated with 2,2',3',4,4',5-hexachlorobiphenyl co-treated with 2,4,5,2',4',5'-hexachlorobiphenyl co-treated with PCB 180] results in decreased expression of RPS6KC1 mRNA (PMID 25510870)
- [the compound co-treated with 2,5,2',5'-tetrachlorobiphenyl co-treated with 2,4,5,2',5'-pentachlorobiphenyl co-treated with 2,2',3',4,4',5-hexachlorobiphenyl co-treated with 2,4,5,2',4',5'-hexachlorobiphenyl co-treated with PCB 180] results in increased expression of RRM1 mRNA (PMID 25510870)
- [the compound co-treated with 2,5,2',5'-tetrachlorobiphenyl co-treated with 2,4,5,2',5'-pentachlorobiphenyl co-treated with 2,2',3',4,4',5-hexachlorobiphenyl co-treated with 2,4,5,2',4',5'-hexachlorobiphenyl co-treated with PCB 180] results in increased expression of RRM2 mRNA (PMID 25510870)
- [the compound co-treated with 2,5,2',5'-tetrachlorobiphenyl co-treated with 2,4,5,2',5'-pentachlorobiphenyl co-treated with 2,2',3',4,4',5-hexachlorobiphenyl co-treated with 2,4,5,2',4',5'-hexachlorobiphenyl co-treated with PCB 180] results in decreased expression of RSAD1 mRNA (PMID 25510870)
- [the compound co-treated with 2,5,2',5'-tetrachlorobiphenyl co-treated with 2,4,5,2',5'-pentachlorobiphenyl co-treated with 2,2',3',4,4',5-hexachlorobiphenyl co-treated with 2,4,5,2',4',5'-hexachlorobiphenyl co-treated with PCB 180] results in decreased expression of RSLCAN18 mRNA (PMID 25510870)
- [the compound co-treated with 2,5,2',5'-tetrachlorobiphenyl co-treated with 2,4,5,2',5'-pentachlorobiphenyl co-treated with 2,2',3',4,4',5-hexachlorobiphenyl co-treated with 2,4,5,2',4',5'-hexachlorobiphenyl co-treated with PCB 180] results in decreased expression of RSPH9 mRNA (PMID 25510870)
- [the compound co-treated with 2,5,2',5'-tetrachlorobiphenyl co-treated with 2,4,5,2',5'-pentachlorobiphenyl co-treated with 2,2',3',4,4',5-hexachlorobiphenyl co-treated with 2,4,5,2',4',5'-hexachlorobiphenyl co-treated with PCB 180] results in increased expression of RSRC2 mRNA (PMID 25510870)
- [the compound co-treated with 2,5,2',5'-tetrachlorobiphenyl co-treated with 2,4,5,2',5'-pentachlorobiphenyl co-treated with 2,2',3',4,4',5-hexachlorobiphenyl co-treated with 2,4,5,2',4',5'-hexachlorobiphenyl co-treated with PCB 180] results in decreased expression of RTP2 mRNA (PMID 25510870)
- [the compound co-treated with 2,5,2',5'-tetrachlorobiphenyl co-treated with 2,4,5,2',5'-pentachlorobiphenyl co-treated with 2,2',3',4,4',5-hexachlorobiphenyl co-treated with 2,4,5,2',4',5'-hexachlorobiphenyl co-treated with PCB 180] results in increased expression of RUFY2 mRNA (PMID 25510870)
- [the compound co-treated with 2,5,2',5'-tetrachlorobiphenyl co-treated with 2,4,5,2',5'-pentachlorobiphenyl co-treated with 2,2',3',4,4',5-hexachlorobiphenyl co-treated with 2,4,5,2',4',5'-hexachlorobiphenyl co-treated with PCB 180] results in decreased expression of RUFY4 mRNA (PMID 25510870)
- [the compound co-treated with 2,5,2',5'-tetrachlorobiphenyl co-treated with 2,4,5,2',5'-pentachlorobiphenyl co-treated with 2,2',3',4,4',5-hexachlorobiphenyl co-treated with 2,4,5,2',4',5'-hexachlorobiphenyl co-treated with PCB 180] results in decreased expression of RUNX2 mRNA (PMID 25510870)
- [the compound co-treated with 2,5,2',5'-tetrachlorobiphenyl co-treated with 2,4,5,2',5'-pentachlorobiphenyl co-treated with 2,2',3',4,4',5-hexachlorobiphenyl co-treated with 2,4,5,2',4',5'-hexachlorobiphenyl co-treated with PCB 180] results in decreased expression of S100A11 mRNA (PMID 25510870)
- [the compound co-treated with 2,5,2',5'-tetrachlorobiphenyl co-treated with 2,4,5,2',5'-pentachlorobiphenyl co-treated with 2,2',3',4,4',5-hexachlorobiphenyl co-treated with 2,4,5,2',4',5'-hexachlorobiphenyl co-treated with PCB 180] results in decreased expression of S100PBP mRNA (PMID 25510870)
- [the compound co-treated with 2,5,2',5'-tetrachlorobiphenyl co-treated with 2,4,5,2',5'-pentachlorobiphenyl co-treated with 2,2',3',4,4',5-hexachlorobiphenyl co-treated with 2,4,5,2',4',5'-hexachlorobiphenyl co-treated with PCB 180] results in decreased expression of SAA2 mRNA (PMID 25510870)
- [the compound co-treated with 2,5,2',5'-tetrachlorobiphenyl co-treated with 2,4,5,2',5'-pentachlorobiphenyl co-treated with 2,2',3',4,4',5-hexachlorobiphenyl co-treated with 2,4,5,2',4',5'-hexachlorobiphenyl co-treated with PCB 180] results in increased expression of SACS mRNA (PMID 25510870)
- [the compound co-treated with 2,5,2',5'-tetrachlorobiphenyl co-treated with 2,4,5,2',5'-pentachlorobiphenyl co-treated with 2,2',3',4,4',5-hexachlorobiphenyl co-treated with 2,4,5,2',4',5'-hexachlorobiphenyl co-treated with PCB 180] results in increased expression of SATB2 mRNA (PMID 25510870)
- [the compound co-treated with 2,5,2',5'-tetrachlorobiphenyl co-treated with 2,4,5,2',5'-pentachlorobiphenyl co-treated with 2,2',3',4,4',5-hexachlorobiphenyl co-treated with 2,4,5,2',4',5'-hexachlorobiphenyl co-treated with PCB 180] results in decreased expression of SBSPON mRNA (PMID 25510870)
- [the compound co-treated with 2,5,2',5'-tetrachlorobiphenyl co-treated with 2,4,5,2',5'-pentachlorobiphenyl co-treated with 2,2',3',4,4',5-hexachlorobiphenyl co-treated with 2,4,5,2',4',5'-hexachlorobiphenyl co-treated with PCB 180] results in increased expression of SCARF1 mRNA (PMID 25510870)
- [the compound co-treated with 2,5,2',5'-tetrachlorobiphenyl co-treated with 2,4,5,2',5'-pentachlorobiphenyl co-treated with 2,2',3',4,4',5-hexachlorobiphenyl co-treated with 2,4,5,2',4',5'-hexachlorobiphenyl co-treated with PCB 180] results in decreased expression of SCD3 mRNA (PMID 25510870)
- [the compound co-treated with 2,5,2',5'-tetrachlorobiphenyl co-treated with 2,4,5,2',5'-pentachlorobiphenyl co-treated with 2,2',3',4,4',5-hexachlorobiphenyl co-treated with 2,4,5,2',4',5'-hexachlorobiphenyl co-treated with PCB 180] results in decreased expression of SCGB3A2 mRNA (PMID 25510870)
- [the compound co-treated with 2,5,2',5'-tetrachlorobiphenyl co-treated with 2,4,5,2',5'-pentachlorobiphenyl co-treated with 2,2',3',4,4',5-hexachlorobiphenyl co-treated with 2,4,5,2',4',5'-hexachlorobiphenyl co-treated with PCB 180] results in increased expression of SCML2 mRNA (PMID 25510870)
- [the compound co-treated with 2,5,2',5'-tetrachlorobiphenyl co-treated with 2,4,5,2',5'-pentachlorobiphenyl co-treated with 2,2',3',4,4',5-hexachlorobiphenyl co-treated with 2,4,5,2',4',5'-hexachlorobiphenyl co-treated with PCB 180] results in decreased expression of SCN1A mRNA (PMID 25510870)
- [the compound co-treated with 2,5,2',5'-tetrachlorobiphenyl co-treated with 2,4,5,2',5'-pentachlorobiphenyl co-treated with 2,2',3',4,4',5-hexachlorobiphenyl co-treated with 2,4,5,2',4',5'-hexachlorobiphenyl co-treated with PCB 180] results in decreased expression of SCN1A protein (PMID 25510870)
- [the compound co-treated with 2,5,2',5'-tetrachlorobiphenyl co-treated with 2,4,5,2',5'-pentachlorobiphenyl co-treated with 2,2',3',4,4',5-hexachlorobiphenyl co-treated with 2,4,5,2',4',5'-hexachlorobiphenyl co-treated with PCB 180] results in decreased expression of SCN2A mRNA (PMID 25510870)
- [the compound co-treated with 2,5,2',5'-tetrachlorobiphenyl co-treated with 2,4,5,2',5'-pentachlorobiphenyl co-treated with 2,2',3',4,4',5-hexachlorobiphenyl co-treated with 2,4,5,2',4',5'-hexachlorobiphenyl co-treated with PCB 180] results in decreased expression of SCN4B mRNA (PMID 25510870)
- [the compound co-treated with 2,5,2',5'-tetrachlorobiphenyl co-treated with 2,4,5,2',5'-pentachlorobiphenyl co-treated with 2,2',3',4,4',5-hexachlorobiphenyl co-treated with 2,4,5,2',4',5'-hexachlorobiphenyl co-treated with PCB 180] results in increased expression of SCNN1A mRNA (PMID 25510870)
- [the compound co-treated with 2,5,2',5'-tetrachlorobiphenyl co-treated with 2,4,5,2',5'-pentachlorobiphenyl co-treated with 2,2',3',4,4',5-hexachlorobiphenyl co-treated with 2,4,5,2',4',5'-hexachlorobiphenyl co-treated with PCB 180] results in decreased expression of SCP2D1 mRNA (PMID 25510870)
- [the compound co-treated with 2,5,2',5'-tetrachlorobiphenyl co-treated with 2,4,5,2',5'-pentachlorobiphenyl co-treated with 2,2',3',4,4',5-hexachlorobiphenyl co-treated with 2,4,5,2',4',5'-hexachlorobiphenyl co-treated with PCB 180] results in increased expression of SCRT2 mRNA (PMID 25510870)
- [the compound co-treated with 2,5,2',5'-tetrachlorobiphenyl co-treated with 2,4,5,2',5'-pentachlorobiphenyl co-treated with 2,2',3',4,4',5-hexachlorobiphenyl co-treated with 2,4,5,2',4',5'-hexachlorobiphenyl co-treated with PCB 180] results in decreased expression of SCX mRNA (PMID 25510870)
- [the compound co-treated with 2,5,2',5'-tetrachlorobiphenyl co-treated with 2,4,5,2',5'-pentachlorobiphenyl co-treated with 2,2',3',4,4',5-hexachlorobiphenyl co-treated with 2,4,5,2',4',5'-hexachlorobiphenyl co-treated with PCB 180] results in decreased expression of SEBOX mRNA (PMID 25510870)
- [the compound co-treated with 2,5,2',5'-tetrachlorobiphenyl co-treated with 2,4,5,2',5'-pentachlorobiphenyl co-treated with 2,2',3',4,4',5-hexachlorobiphenyl co-treated with 2,4,5,2',4',5'-hexachlorobiphenyl co-treated with PCB 180] results in decreased expression of SEC16B mRNA (PMID 25510870)
- [the compound co-treated with 2,5,2',5'-tetrachlorobiphenyl co-treated with 2,4,5,2',5'-pentachlorobiphenyl co-treated with 2,2',3',4,4',5-hexachlorobiphenyl co-treated with 2,4,5,2',4',5'-hexachlorobiphenyl co-treated with PCB 180] results in decreased expression of SELP mRNA (PMID 25510870)
- [the compound co-treated with 2,5,2',5'-tetrachlorobiphenyl co-treated with 2,4,5,2',5'-pentachlorobiphenyl co-treated with 2,2',3',4,4',5-hexachlorobiphenyl co-treated with 2,4,5,2',4',5'-hexachlorobiphenyl co-treated with PCB 180] results in decreased expression of SEMA3A mRNA (PMID 25510870)
- [the compound co-treated with 2,5,2',5'-tetrachlorobiphenyl co-treated with 2,4,5,2',5'-pentachlorobiphenyl co-treated with 2,2',3',4,4',5-hexachlorobiphenyl co-treated with 2,4,5,2',4',5'-hexachlorobiphenyl co-treated with PCB 180] results in increased expression of SEMA6A mRNA (PMID 25510870)
- [the compound co-treated with 2,5,2',5'-tetrachlorobiphenyl co-treated with 2,4,5,2',5'-pentachlorobiphenyl co-treated with 2,2',3',4,4',5-hexachlorobiphenyl co-treated with 2,4,5,2',4',5'-hexachlorobiphenyl co-treated with PCB 180] results in increased expression of SENP1 mRNA (PMID 25510870)
- [the compound co-treated with 2,5,2',5'-tetrachlorobiphenyl co-treated with 2,4,5,2',5'-pentachlorobiphenyl co-treated with 2,2',3',4,4',5-hexachlorobiphenyl co-treated with 2,4,5,2',4',5'-hexachlorobiphenyl co-treated with PCB 180] results in increased expression of SERINC2 mRNA (PMID 25510870)
- [the compound co-treated with 2,5,2',5'-tetrachlorobiphenyl co-treated with 2,4,5,2',5'-pentachlorobiphenyl co-treated with 2,2',3',4,4',5-hexachlorobiphenyl co-treated with 2,4,5,2',4',5'-hexachlorobiphenyl co-treated with PCB 180] results in decreased expression of SERPINB9C mRNA (PMID 25510870)
- [the compound co-treated with 2,5,2',5'-tetrachlorobiphenyl co-treated with 2,4,5,2',5'-pentachlorobiphenyl co-treated with 2,2',3',4,4',5-hexachlorobiphenyl co-treated with 2,4,5,2',4',5'-hexachlorobiphenyl co-treated with PCB 180] results in increased expression of SERPING1 mRNA (PMID 25510870)
- [the compound co-treated with 2,5,2',5'-tetrachlorobiphenyl co-treated with 2,4,5,2',5'-pentachlorobiphenyl co-treated with 2,2',3',4,4',5-hexachlorobiphenyl co-treated with 2,4,5,2',4',5'-hexachlorobiphenyl co-treated with PCB 180] results in increased expression of SETBP1 mRNA (PMID 25510870)
- [the compound co-treated with 2,5,2',5'-tetrachlorobiphenyl co-treated with 2,4,5,2',5'-pentachlorobiphenyl co-treated with 2,2',3',4,4',5-hexachlorobiphenyl co-treated with 2,4,5,2',4',5'-hexachlorobiphenyl co-treated with PCB 180] results in increased expression of SFRP1 mRNA (PMID 25510870)
- [the compound co-treated with 2,5,2',5'-tetrachlorobiphenyl co-treated with 2,4,5,2',5'-pentachlorobiphenyl co-treated with 2,2',3',4,4',5-hexachlorobiphenyl co-treated with 2,4,5,2',4',5'-hexachlorobiphenyl co-treated with PCB 180] results in increased expression of SFXN2 mRNA (PMID 25510870)
- [the compound co-treated with 2,5,2',5'-tetrachlorobiphenyl co-treated with 2,4,5,2',5'-pentachlorobiphenyl co-treated with 2,2',3',4,4',5-hexachlorobiphenyl co-treated with 2,4,5,2',4',5'-hexachlorobiphenyl co-treated with PCB 180] results in increased expression of SGMS1 mRNA (PMID 25510870)
- [the compound co-treated with 2,5,2',5'-tetrachlorobiphenyl co-treated with 2,4,5,2',5'-pentachlorobiphenyl co-treated with 2,2',3',4,4',5-hexachlorobiphenyl co-treated with 2,4,5,2',4',5'-hexachlorobiphenyl co-treated with PCB 180] results in increased expression of SGO1 mRNA (PMID 25510870)
- [the compound co-treated with 2,5,2',5'-tetrachlorobiphenyl co-treated with 2,4,5,2',5'-pentachlorobiphenyl co-treated with 2,2',3',4,4',5-hexachlorobiphenyl co-treated with 2,4,5,2',4',5'-hexachlorobiphenyl co-treated with PCB 180] results in decreased expression of SGSM2 mRNA (PMID 25510870)
- [the compound co-treated with 2,5,2',5'-tetrachlorobiphenyl co-treated with 2,4,5,2',5'-pentachlorobiphenyl co-treated with 2,2',3',4,4',5-hexachlorobiphenyl co-treated with 2,4,5,2',4',5'-hexachlorobiphenyl co-treated with PCB 180] results in decreased expression of SGSM3 mRNA (PMID 25510870)
- [the compound co-treated with 2,5,2',5'-tetrachlorobiphenyl co-treated with 2,4,5,2',5'-pentachlorobiphenyl co-treated with 2,2',3',4,4',5-hexachlorobiphenyl co-treated with 2,4,5,2',4',5'-hexachlorobiphenyl co-treated with PCB 180] results in increased expression of SH3RF3 mRNA (PMID 25510870)
- [the compound co-treated with 2,5,2',5'-tetrachlorobiphenyl co-treated with 2,4,5,2',5'-pentachlorobiphenyl co-treated with 2,2',3',4,4',5-hexachlorobiphenyl co-treated with 2,4,5,2',4',5'-hexachlorobiphenyl co-treated with PCB 180] results in decreased expression of SHANK1 mRNA (PMID 25510870)
- [the compound co-treated with 2,5,2',5'-tetrachlorobiphenyl co-treated with 2,4,5,2',5'-pentachlorobiphenyl co-treated with 2,2',3',4,4',5-hexachlorobiphenyl co-treated with 2,4,5,2',4',5'-hexachlorobiphenyl co-treated with PCB 180] results in decreased expression of SHANK2 mRNA (PMID 25510870)
- [the compound co-treated with 2,5,2',5'-tetrachlorobiphenyl co-treated with 2,4,5,2',5'-pentachlorobiphenyl co-treated with 2,2',3',4,4',5-hexachlorobiphenyl co-treated with 2,4,5,2',4',5'-hexachlorobiphenyl co-treated with PCB 180] results in increased expression of SHCBP1 mRNA (PMID 25510870)
- [the compound co-treated with 2,5,2',5'-tetrachlorobiphenyl co-treated with 2,4,5,2',5'-pentachlorobiphenyl co-treated with 2,2',3',4,4',5-hexachlorobiphenyl co-treated with 2,4,5,2',4',5'-hexachlorobiphenyl co-treated with PCB 180] results in increased expression of SHE mRNA (PMID 25510870)
- [the compound co-treated with 2,5,2',5'-tetrachlorobiphenyl co-treated with 2,4,5,2',5'-pentachlorobiphenyl co-treated with 2,2',3',4,4',5-hexachlorobiphenyl co-treated with 2,4,5,2',4',5'-hexachlorobiphenyl co-treated with PCB 180] results in increased expression of SHISAL2B mRNA (PMID 25510870)
- [the compound co-treated with 2,5,2',5'-tetrachlorobiphenyl co-treated with 2,4,5,2',5'-pentachlorobiphenyl co-treated with 2,2',3',4,4',5-hexachlorobiphenyl co-treated with 2,4,5,2',4',5'-hexachlorobiphenyl co-treated with PCB 180] results in decreased expression of SIGLECH mRNA (PMID 25510870)
- [the compound co-treated with 2,5,2',5'-tetrachlorobiphenyl co-treated with 2,4,5,2',5'-pentachlorobiphenyl co-treated with 2,2',3',4,4',5-hexachlorobiphenyl co-treated with 2,4,5,2',4',5'-hexachlorobiphenyl co-treated with PCB 180] results in increased expression of SIRPB1A mRNA (PMID 25510870)
- [the compound co-treated with 2,5,2',5'-tetrachlorobiphenyl co-treated with 2,4,5,2',5'-pentachlorobiphenyl co-treated with 2,2',3',4,4',5-hexachlorobiphenyl co-treated with 2,4,5,2',4',5'-hexachlorobiphenyl co-treated with PCB 180] results in increased expression of SIRPB1B mRNA (PMID 25510870)
- [the compound co-treated with 2,5,2',5'-tetrachlorobiphenyl co-treated with 2,4,5,2',5'-pentachlorobiphenyl co-treated with 2,2',3',4,4',5-hexachlorobiphenyl co-treated with 2,4,5,2',4',5'-hexachlorobiphenyl co-treated with PCB 180] results in increased expression of SKA1 mRNA (PMID 25510870)
- [the compound co-treated with 2,5,2',5'-tetrachlorobiphenyl co-treated with 2,4,5,2',5'-pentachlorobiphenyl co-treated with 2,2',3',4,4',5-hexachlorobiphenyl co-treated with 2,4,5,2',4',5'-hexachlorobiphenyl co-treated with PCB 180] results in increased expression of SKA3 mRNA (PMID 25510870)
- [the compound co-treated with 2,5,2',5'-tetrachlorobiphenyl co-treated with 2,4,5,2',5'-pentachlorobiphenyl co-treated with 2,2',3',4,4',5-hexachlorobiphenyl co-treated with 2,4,5,2',4',5'-hexachlorobiphenyl co-treated with PCB 180] results in increased expression of SKINT3 mRNA (PMID 25510870)
- [the compound co-treated with 2,5,2',5'-tetrachlorobiphenyl co-treated with 2,4,5,2',5'-pentachlorobiphenyl co-treated with 2,2',3',4,4',5-hexachlorobiphenyl co-treated with 2,4,5,2',4',5'-hexachlorobiphenyl co-treated with PCB 180] results in decreased expression of SLC12A8 mRNA (PMID 25510870)
- [the compound co-treated with 2,5,2',5'-tetrachlorobiphenyl co-treated with 2,4,5,2',5'-pentachlorobiphenyl co-treated with 2,2',3',4,4',5-hexachlorobiphenyl co-treated with 2,4,5,2',4',5'-hexachlorobiphenyl co-treated with PCB 180] results in decreased expression of SLC16A7 mRNA (PMID 25510870)
- [the compound co-treated with 2,5,2',5'-tetrachlorobiphenyl co-treated with 2,4,5,2',5'-pentachlorobiphenyl co-treated with 2,2',3',4,4',5-hexachlorobiphenyl co-treated with 2,4,5,2',4',5'-hexachlorobiphenyl co-treated with PCB 180] results in decreased expression of SLC16A8 mRNA (PMID 25510870)
- [the compound co-treated with 2,5,2',5'-tetrachlorobiphenyl co-treated with 2,4,5,2',5'-pentachlorobiphenyl co-treated with 2,2',3',4,4',5-hexachlorobiphenyl co-treated with 2,4,5,2',4',5'-hexachlorobiphenyl co-treated with PCB 180] results in increased expression of SLC17A6 mRNA (PMID 25510870)
- [the compound co-treated with 2,5,2',5'-tetrachlorobiphenyl co-treated with 2,4,5,2',5'-pentachlorobiphenyl co-treated with 2,2',3',4,4',5-hexachlorobiphenyl co-treated with 2,4,5,2',4',5'-hexachlorobiphenyl co-treated with PCB 180] results in increased expression of SLC18A2 mRNA (PMID 25510870)
- [the compound co-treated with 2,5,2',5'-tetrachlorobiphenyl co-treated with 2,4,5,2',5'-pentachlorobiphenyl co-treated with 2,2',3',4,4',5-hexachlorobiphenyl co-treated with 2,4,5,2',4',5'-hexachlorobiphenyl co-treated with PCB 180] results in increased expression of SLC1A5 mRNA (PMID 25510870)
- [the compound co-treated with 2,5,2',5'-tetrachlorobiphenyl co-treated with 2,4,5,2',5'-pentachlorobiphenyl co-treated with 2,2',3',4,4',5-hexachlorobiphenyl co-treated with 2,4,5,2',4',5'-hexachlorobiphenyl co-treated with PCB 180] results in decreased expression of SLC1A6 mRNA (PMID 25510870)
- [the compound co-treated with 2,5,2',5'-tetrachlorobiphenyl co-treated with 2,4,5,2',5'-pentachlorobiphenyl co-treated with 2,2',3',4,4',5-hexachlorobiphenyl co-treated with 2,4,5,2',4',5'-hexachlorobiphenyl co-treated with PCB 180] results in decreased expression of SLC22A6 mRNA (PMID 25510870)
- [the compound co-treated with 2,5,2',5'-tetrachlorobiphenyl co-treated with 2,4,5,2',5'-pentachlorobiphenyl co-treated with 2,2',3',4,4',5-hexachlorobiphenyl co-treated with 2,4,5,2',4',5'-hexachlorobiphenyl co-treated with PCB 180] results in increased expression of SLC22A8 mRNA (PMID 25510870)
- [the compound co-treated with 2,5,2',5'-tetrachlorobiphenyl co-treated with 2,4,5,2',5'-pentachlorobiphenyl co-treated with 2,2',3',4,4',5-hexachlorobiphenyl co-treated with 2,4,5,2',4',5'-hexachlorobiphenyl co-treated with PCB 180] results in increased expression of SLC25A27 mRNA (PMID 25510870)
- [the compound co-treated with 2,5,2',5'-tetrachlorobiphenyl co-treated with 2,4,5,2',5'-pentachlorobiphenyl co-treated with 2,2',3',4,4',5-hexachlorobiphenyl co-treated with 2,4,5,2',4',5'-hexachlorobiphenyl co-treated with PCB 180] results in increased expression of SLC29A1 mRNA (PMID 25510870)
- [the compound co-treated with 2,5,2',5'-tetrachlorobiphenyl co-treated with 2,4,5,2',5'-pentachlorobiphenyl co-treated with 2,2',3',4,4',5-hexachlorobiphenyl co-treated with 2,4,5,2',4',5'-hexachlorobiphenyl co-treated with PCB 180] results in decreased expression of SLC32A1 mRNA (PMID 25510870)
- [the compound co-treated with 2,5,2',5'-tetrachlorobiphenyl co-treated with 2,4,5,2',5'-pentachlorobiphenyl co-treated with 2,2',3',4,4',5-hexachlorobiphenyl co-treated with 2,4,5,2',4',5'-hexachlorobiphenyl co-treated with PCB 180] results in decreased expression of SLC35F3 mRNA (PMID 25510870)
- [the compound co-treated with 2,5,2',5'-tetrachlorobiphenyl co-treated with 2,4,5,2',5'-pentachlorobiphenyl co-treated with 2,2',3',4,4',5-hexachlorobiphenyl co-treated with 2,4,5,2',4',5'-hexachlorobiphenyl co-treated with PCB 180] results in decreased expression of SLC38A10 mRNA (PMID 25510870)
- [the compound co-treated with 2,5,2',5'-tetrachlorobiphenyl co-treated with 2,4,5,2',5'-pentachlorobiphenyl co-treated with 2,2',3',4,4',5-hexachlorobiphenyl co-treated with 2,4,5,2',4',5'-hexachlorobiphenyl co-treated with PCB 180] results in increased expression of SLC38A9 mRNA (PMID 25510870)
- [the compound co-treated with 2,5,2',5'-tetrachlorobiphenyl co-treated with 2,4,5,2',5'-pentachlorobiphenyl co-treated with 2,2',3',4,4',5-hexachlorobiphenyl co-treated with 2,4,5,2',4',5'-hexachlorobiphenyl co-treated with PCB 180] results in increased expression of SLC39A10 mRNA (PMID 25510870)
- [the compound co-treated with 2,5,2',5'-tetrachlorobiphenyl co-treated with 2,4,5,2',5'-pentachlorobiphenyl co-treated with 2,2',3',4,4',5-hexachlorobiphenyl co-treated with 2,4,5,2',4',5'-hexachlorobiphenyl co-treated with PCB 180] results in increased expression of SLC46A2 mRNA (PMID 25510870)
- [the compound co-treated with 2,5,2',5'-tetrachlorobiphenyl co-treated with 2,4,5,2',5'-pentachlorobiphenyl co-treated with 2,2',3',4,4',5-hexachlorobiphenyl co-treated with 2,4,5,2',4',5'-hexachlorobiphenyl co-treated with PCB 180] results in decreased expression of SLC4A10 mRNA (PMID 25510870)
- [the compound co-treated with 2,5,2',5'-tetrachlorobiphenyl co-treated with 2,4,5,2',5'-pentachlorobiphenyl co-treated with 2,2',3',4,4',5-hexachlorobiphenyl co-treated with 2,4,5,2',4',5'-hexachlorobiphenyl co-treated with PCB 180] results in decreased expression of SLC4A5 mRNA (PMID 25510870)
- [the compound co-treated with 2,5,2',5'-tetrachlorobiphenyl co-treated with 2,4,5,2',5'-pentachlorobiphenyl co-treated with 2,2',3',4,4',5-hexachlorobiphenyl co-treated with 2,4,5,2',4',5'-hexachlorobiphenyl co-treated with PCB 180] results in decreased expression of SLC51B mRNA (PMID 25510870)
- [the compound co-treated with 2,5,2',5'-tetrachlorobiphenyl co-treated with 2,4,5,2',5'-pentachlorobiphenyl co-treated with 2,2',3',4,4',5-hexachlorobiphenyl co-treated with 2,4,5,2',4',5'-hexachlorobiphenyl co-treated with PCB 180] results in decreased expression of SLC5A1 mRNA (PMID 25510870)
- [the compound co-treated with 2,5,2',5'-tetrachlorobiphenyl co-treated with 2,4,5,2',5'-pentachlorobiphenyl co-treated with 2,2',3',4,4',5-hexachlorobiphenyl co-treated with 2,4,5,2',4',5'-hexachlorobiphenyl co-treated with PCB 180] results in increased expression of SLC5A5 mRNA (PMID 25510870)
- [the compound co-treated with 2,5,2',5'-tetrachlorobiphenyl co-treated with 2,4,5,2',5'-pentachlorobiphenyl co-treated with 2,2',3',4,4',5-hexachlorobiphenyl co-treated with 2,4,5,2',4',5'-hexachlorobiphenyl co-treated with PCB 180] results in increased expression of SLC6A2 mRNA (PMID 25510870)
- [the compound co-treated with 2,5,2',5'-tetrachlorobiphenyl co-treated with 2,4,5,2',5'-pentachlorobiphenyl co-treated with 2,2',3',4,4',5-hexachlorobiphenyl co-treated with 2,4,5,2',4',5'-hexachlorobiphenyl co-treated with PCB 180] results in increased expression of SLC7A1 mRNA (PMID 25510870)
- [the compound co-treated with 2,5,2',5'-tetrachlorobiphenyl co-treated with 2,4,5,2',5'-pentachlorobiphenyl co-treated with 2,2',3',4,4',5-hexachlorobiphenyl co-treated with 2,4,5,2',4',5'-hexachlorobiphenyl co-treated with PCB 180] results in decreased expression of SLC7A5 mRNA (PMID 25510870)
- [the compound co-treated with 2,5,2',5'-tetrachlorobiphenyl co-treated with 2,4,5,2',5'-pentachlorobiphenyl co-treated with 2,2',3',4,4',5-hexachlorobiphenyl co-treated with 2,4,5,2',4',5'-hexachlorobiphenyl co-treated with PCB 180] results in decreased expression of SLC8A1 mRNA (PMID 25510870)
- [the compound co-treated with 2,5,2',5'-tetrachlorobiphenyl co-treated with 2,4,5,2',5'-pentachlorobiphenyl co-treated with 2,2',3',4,4',5-hexachlorobiphenyl co-treated with 2,4,5,2',4',5'-hexachlorobiphenyl co-treated with PCB 180] results in decreased expression of SLC8B1 mRNA (PMID 25510870)
- [the compound co-treated with 2,5,2',5'-tetrachlorobiphenyl co-treated with 2,4,5,2',5'-pentachlorobiphenyl co-treated with 2,2',3',4,4',5-hexachlorobiphenyl co-treated with 2,4,5,2',4',5'-hexachlorobiphenyl co-treated with PCB 180] results in decreased expression of SLC9A7 mRNA (PMID 25510870)
- [the compound co-treated with 2,5,2',5'-tetrachlorobiphenyl co-treated with 2,4,5,2',5'-pentachlorobiphenyl co-treated with 2,2',3',4,4',5-hexachlorobiphenyl co-treated with 2,4,5,2',4',5'-hexachlorobiphenyl co-treated with PCB 180] results in decreased expression of SLCO4A1 mRNA (PMID 25510870)

Compound: 2,4,4'-trichlorobiphenyl (MeSH C081766)
